Transcription factor RLM1 (RLM1, UniProt Q12224)

Organism: Saccharomyces cerevisiae S288C

Function
May function as a transcription factor downstream of MPK1 that is subject to activation by the MPK1 mitogen-activated protein kinase pathway. Binds to the DNA sequence 5'-CTA[TA](4)TAG-3'. At least some RML1 target genes are involved in cell wall biosynthesis.

Regulation
Transcription factor RLM1 activates (+) Protein MLP1